LAMP2
Type: protein
Organism: Homo sapiens
Identifier: P13473
Protein name: Lysosome-associated membrane glycoprotein 2

Curated causal relations that act on it:
1. FBXO27 (F-box only protein 27) destabilizes LAMP2 by binding.
  Evidence (PMID 28743755; Homo sapiens, HEK-293 cell): Here, we report the characterization of FBXO27, a glycoprotein-specific F-box protein that is part of the SCF (SKP1/CUL1/F-box protein) ubiquitin ligase complex, and demonstrate that SCFFBXO27 ubiquitinates glycoproteins in damaged lysosomes to regulate autophagic machinery recruitment.We found that the lysosomal protein LAMP2, which is ubiquitinated preferentially on lysosomal damage, enhances autophagic machinery recruitment to damaged lysosomes. Thus, we propose that SCFFBXO27 ubiquitinates glycoproteins exposed upon lysosomal damage to induce lysophagy.
2. Cullin 1-RBX1-Skp1 (complex: RBX1, SKP1, CUL1) destabilizes LAMP2 by polyubiquitination.
  Evidence (PMID 28743755; Homo sapiens, HEK-293 cell): Here, we report the characterization of FBXO27, a glycoprotein-specific F-box protein that is part of the SCF (SKP1/CUL1/F-box protein) ubiquitin ligase complex, and demonstrate that SCFFBXO27 ubiquitinates glycoproteins in damaged lysosomes to regulate autophagic machinery recruitment.We found that the lysosomal protein LAMP2, which is ubiquitinated preferentially on lysosomal damage, enhances autophagic machinery recruitment to damaged lysosomes. Thus, we propose that SCFFBXO27 ubiquitinates glycoproteins exposed upon lysosomal damage to induce lysophagy.